Pathway figure: Classic biosynthetic pathway of pinocembrin
Paper: Advances in Biosynthesis, Pharmacology, and Pharmacokinetics of Pinocembrin, a Promising Natural Small-Molecule Drug. Xiaoling Shen, et al. Molecules. 2019 Jun;24(12):2323. PMC6631290, F2

Caption: Classic biosynthetic pathway of pinocembrin []. L-Phenylalanine as a precursor compound produces cinnamic acid under the action of phenylalanine ammonia lyase, which generates cinnamoyl-CoA under the action of CoA ligase, and adds malonyl-CoA to the reaction system to form pinocembrin chalcone under the action of chalcone synthase. Finally, pinocembrin is generated under the action of chalcone isomerase.
